Participants:
- 11-oxoprogesterone [11-Ketoprogesterone]: CHEBI:166773; formula C21H28O3, charge 0; SMILES CC(=O)[C@H]1CC[C@H]2[C@@H]3CCC4=CC(=O)CC[C@]4(C)[C@H]3C(=O)C[C@]12C
- reduced [NADPH--hemoprotein reductase]: GENERIC:11964; reactive part FMNH2 (CHEBI:57618)
- O2 [dioxygen]: CHEBI:15379; formula O2, charge 0; SMILES O=O
- 21-deoxycortisone: CHEBI:34308; formula C21H28O4, charge 0; SMILES CC(=O)[C@@]1(O)CC[C@H]2[C@@H]3CCC4=CC(=O)CC[C@]4(C)[C@H]3C(=O)C[C@@]21C
- oxidized [NADPH--hemoprotein reductase]: GENERIC:11965; reactive part FMN (CHEBI:58210)
- H2O [water]: CHEBI:15377; formula H2O, charge 0; SMILES O
- H(+) [hydron]: CHEBI:15378; formula H, charge 1; SMILES [H+]
Reaction SMILES (left to right): [H][C@@]12CCC3=CC(=O)CC[C@]3(C)[C@@]1([H])C(=O)C[C@]1(C)[C@@H](C(C)=O)CC[C@@]21[H].CC1=C(C)C=C2C(=C1)NC1=C(NC(=O)NC1=O)N2C[C@H](O)[C@H](O)[C@H](O)COP(=O)([O-])[O-].O=O>>[H][C@@]12CC[C@](O)(C(C)=O)[C@@]1(C)CC(=O)[C@@]1([H])[C@@]2([H])CCC2=CC(=O)CC[C@@]21C.CC1=C(C)C=C2C(=C1)/N=C1/C(=O)[N-]C(=O)N=C1N2C[C@H](O)[C@H](O)[C@H](O)COP(=O)([O-])[O-].[H]O[H].[H+]
Status: approved, chemically balanced.

Literature: PMID:29277707

These participants make up RHEA:84243: 11-oxoprogesterone + reduced [NADPH--hemoprotein reductase] + O2 = 21-deoxycortisone + oxidized [NADPH--hemoprotein reductase] + H2O + H(+)
Gene Ontology function: GO:0004508 steroid 17-alpha-monooxygenase activity
Specific form of: a C21-steroid + reduced [NADPH--hemoprotein reductase] + O2 = a 17alpha-hydroxy-C21-steroid + oxidized [NADPH--hemoprotein reductase] + H2O + H(+) (RHEA:65760)
